# JAK inhibitor 20a
Type: synthetic organic

Targets:
1. Janus kinase 1 [JAK1] (inhibitor, inhibition; pIC50 8.5; human; PMID 30460842)
2. Janus kinase 2 [JAK2] (inhibitor, inhibition; pIC50 7.5; human; PMID 30460842)
3. Janus kinase 3 [JAK3] (inhibitor, inhibition; pIC50 6.9; human; PMID 30460842)
4. tyrosine kinase 2 [TYK2] (inhibitor, inhibition; pIC50 7.1; human; PMID 30460842)